Possible Homo sapiens genes, matched automatically to the figure's text: HRG, IGF1, IGF1R, PROCR, ST8SIA1, EMP3, TSC2, SOX2, SMAD2, SMAD3, SMAD7, SMURF2, CD44

Caption: Molecular Mechanisms of mTOR in BCSCs: This figure illustrates the complex interactions of the mTOR pathway within breast cancer stem cells, focusing on various upstream regulators, co-activators, and signaling pathways that sustain BCSC properties, including self-renewal, tumorigenicity, resistance to therapy, and metabolic adaptation. PI3K/AKT Pathway: PI3K/AKT activation, driven by growth factors (e.g., IGF-1R, HER2) and other proteins (e.g., EMP3, TIPE2, GSK3), stimulates mTOR signaling, which promotes BCSC survival, growth, and resistance to therapeutic interventions. Notably, nuclear localization of Akt enhances mTOR signaling, further sustaining stem-like characteristics in BCSCs. SOX2 and Notch Pathways: Overexpression of SOX2, coupled with Notch signaling activation, supports self-renewal and maintenance of BCSC populations. Notch signaling also modulates mTOR, amplifying cell survival and metabolic pathways in BCSCs.IGF-1R and TGF-β Pathways: IGF-1R signaling upregulates mTOR activity, promoting BCSC proliferation and resistance, while TGF-β influences epithelial-mesenchymal transition (EMT) and stem-like properties via SMAD pathways. This interaction contributes to resistance to anti-cancer therapies. AMPK and Energy Sensing: AMPK responds to changes in cellular energy (e.g., ATP/AMP levels), potentially antagonizing mTOR to inhibit cell cycle progression and induce apoptosis. This axis highlights the therapeutic potential of AMPK activators in targeting energy-dependent survival mechanisms in BCSCs. Non-coding RNAs and Additional Regulators: MicroRNAs (miR-99a, miR-125b) and regulatory proteins (e.g., PD-L1, HIF-1α, HIF-2α, ST8SIA1) influence mTOR activity in BCSCs. These regulators further impact metabolic and survival pathways, underscoring the therapeutic implications of targeting mTOR-related transcriptional and post-transcriptional networks. The interconnections between mTOR and these pathways highlight its central role in modulating cellular processes critical for BCSC survival and therapeutic resistance. This network provides insight into potential targets, such as mTOR inhibitors, AMPK activators, and modulators of signaling pathways like IGF-1R and Notch, which could be leveraged in breast cancer treatments to effectively target BCSCs and enhance therapeutic outcomes
Paper: The role of the mTOR pathway in breast cancer stem cells (BCSCs): mechanisms and therapeutic potentials. Chen Zhang, et al. Stem Cell Res Ther. 2025;16(NA). PMC11954216, F2
Pathway figure: The mTOR pathway in breast cancer stem cells (BCSCs): mechanisms and therapeutic potentials
